Organism: Homo sapiens
Source: DisGeNet, disease

Members (2):
1. HMOX1, KIT

Category: Indolent Systemic Mastocytosis